KRT18P29 (Homo sapiens): relations recorded in Comparative Toxicogenomics Database

KRT18P29 is affected by cylindrospermopsin [PMID 24921660].